AMP biosynthesis via de novo pathway in Ehrlichia ruminantium (strain Welgevonden)

Class: Purine metabolism

Sub-pathway: AMP from IMP
Step 1 of 2: Adenylosuccinate synthetase, gene purA (Erum5630), UniProt Q5HAW8, EC 6.3.4.4
  IMP + L-aspartate + GTP = N(6)-(1,2-dicarboxyethyl)-AMP + GDP + phosphate + 2 H(+) [RHEA:15753]
  Cofactors: Mg(2+)
  Location: Cytoplasm
  Evidence for the pathway: by sequence model
